Reaction: Isovitexin <=> Isovitexin 2''-O-arabinoside
KEGG reaction R08126

[Equation]
Isovitexin <=> Isovitexin 2''-O-arabinoside

[Compounds]
Isovitexin (C01714, C21H20O10)
Isovitexin 2''-O-arabinoside (C16491, C26H28O14)

[Comment]
uridine 5'-diphosphate L-arabinose:isovitexin 2''-O-arabinosyltransferase
